MNXR191463: galactofuranosylgalactofuranosylrhamnosyl-N-acetylglucosaminyl-diphospho-decaprenol beta-1,5/1,6-galactofuranosyltransferase

Reaction: 28 UDP (MNXM1102128) + 28 H(+) (MNXM1) + [beta-D-Galf-(1->5)-beta-D-Galf-(1->6)]14-beta-D-Galf-(1->5)-beta-D-Galf-(1->4)-Rha-GlcNAc-P-P-C50 (MNXM728200) = 28 UDP-alpha-D-galactofuranose (MNXM1102185) + beta-D-galactofuranosyl-(1->5)-beta-D-galactofuranosyl-(1->4)-alpha-L-rhamnosyl-(1->3)-N-acetyl-alpha-D-glucosaminyl-diphospho-trans,octa-cis-decaprenol (MNXM1108561)
Mass and charge balanced.
Compounds:
- UDP (MNXM1102128; chebi:58223), C9H11N2O12P2, charge -3, SMILES O=C1C=CN([C@@H]2O[C@H](COP(=O)([O-])OP(=O)([O-])[O-])[C@@H](O)[C@H]2O)C(=O)N1
- H(+) (MNXM1; mnx:PROTON), H, charge 1, SMILES [H+]
- [beta-D-Galf-(1->5)-beta-D-Galf-(1->6)]14-beta-D-Galf-(1->5)-beta-D-Galf-(1->4)-Rha-GlcNAc-P-P-C50 (MNXM728200; metacycM:CPD-12050), C244H405NO166P2, charge -2, SMILES C/C=C(/C)CC/C=C(/C)CC/C=C(/C)CC/C=C(/C)CC/C=C(/C)CC/C=C(/C)CC/C=C(/C)CC/C=C(/C)CC/C=C(\C)CC/C=C(\C)COP(=O)([O-])OP(=O)(O)O[C@@H]1O[C@H](CO)[C@@H](O[C@@H]2O[C@@H](C)[C@H](O[C@@H]3OC([C@@H](CO)O[C@@H]4OC([C@H](O)CO[C@@H]5OC([C@@H](CO)O[C@@H]6OC([C@H](O)CO[C@@H]7OC([C@@H](CO)O[C@@H]8OC([C@H](O)CO[C@@H]9OC([C@@H](CO)O[C@@H]%10OC([C@H](O)CO[C@@H]%11OC([C@@H](CO)O[C@@H]%12OC([C@H](O)CO[C@@H]%13OC([C@@H](CO)O[C@@H]%14OC([C@H](O)CO[C@@H]%15OC([C@@H](CO)O[C@@H]%16OC([C@H](O)CO[C@@H]%17OC([C@@H](CO)O[C@@H]%18OC([C@H](O)CO[C@@H]%19OC([C@@H](CO)O[C@@H]%20OC([C@H](O)CO[C@@H]%21OC([C@@H](CO)O[C@@H]%22OC([C@H](O)CO[C@@H]%23OC([C@@H](CO)O[C@@H]%24OC([C@H](O)CO[C@@H]%25OC([C@@H](CO)O[C@@H]%26OC([C@H](O)CO[C@@H]%27OC([C@@H](CO)O[C@@H]%28OC([C@H](O)CO[C@@H]%29OC([C@@H](CO)O[C@@H]%30OC([C@H](O)CO[C@@H]%31OC([C@@H](CO)O[C@@H]%32OC([C@H](O)CO)[C@H](O)[C@H]%32O)[C@H](O)[C@H]%31O)[C@H](O)[C@H]%30O)[C@H](O)[C@H]%29O)[C@H](O)[C@H]%28O)[C@H](O)[C@H]%27O)[C@H](O)[C@H]%26O)[C@H](O)[C@H]%25O)[C@H](O)[C@H]%24O)[C@H](O)[C@H]%23O)[C@H](O)[C@H]%22O)[C@H](O)[C@H]%21O)[C@H](O)[C@H]%20O)[C@H](O)[C@H]%19O)[C@H](O)[C@H]%18O)[C@H](O)[C@H]%17O)[C@H](O)[C@H]%16O)[C@H](O)[C@H]%15O)[C@H](O)[C@H]%14O)[C@H](O)[C@H]%13O)[C@H](O)[C@H]%12O)[C@H](O)[C@H]%11O)[C@H](O)[C@H]%10O)[C@H](O)[C@H]9O)[C@H](O)[C@H]8O)[C@H](O)[C@H]7O)[C@H](O)[C@H]6O)[C@H](O)[C@H]5O)[C@H](O)[C@H]4O)[C@H](O)[C@H]3O)[C@@H](O)[C@H]2O)[C@H](O)[C@H]1N=C(C)[O-]
- UDP-alpha-D-galactofuranose (MNXM1102185; chebi:66915), C15H22N2O17P2, charge -2, SMILES O=C1C=CN([C@@H]2O[C@H](COP(=O)([O-])OP(=O)([O-])O[C@H]3O[C@@H]([C@H](O)CO)[C@H](O)[C@H]3O)[C@@H](O)[C@H]2O)C(=O)N1
- beta-D-galactofuranosyl-(1->5)-beta-D-galactofuranosyl-(1->4)-alpha-L-rhamnosyl-(1->3)-N-acetyl-alpha-D-glucosaminyl-diphospho-trans,octa-cis-decaprenol (MNXM1108561; chebi:67210), C76H125NO26P2, charge -2, SMILES CC(=O)N[C@H]1[C@@H](OP(=O)([O-])OP(=O)([O-])OC/C=C(/C)CC/C=C(/C)CC/C=C(/C)CC/C=C(/C)CC/C=C(/C)CC/C=C(/C)CC/C=C(/C)CC/C=C(/C)CC/C=C(\C)CCC=C(C)C)O[C@H](CO)[C@@H](O)[C@@H]1O[C@@H]1O[C@@H](C)[C@H](O[C@@H]2O[C@@H]([C@@H](CO)O[C@@H]3O[C@@H]([C@H](O)CO)[C@H](O)[C@H]3O)[C@H](O)[C@H]2O)[C@@H](O)[C@H]1O
EC numbers: 2.4.1.288 (galactofuranosylgalactofuranosylrhamnosyl-N-acetylglucosaminyl-diphospho-decaprenol beta-1,5/1,6-galactofuranosyltransferase)

The same reaction in each source database:
- MetaCyc RXN-11077: 28 UDP-alpha-D-galactofuranose + beta-D-galactofuranosyl-(1->5)-beta-D-galactofuranosyl-(1->4)-alpha-L-rhamnopyranosyl-(1->3)-N-acetyl-alpha-D-glucosaminyl-diphospho-trans,octacis-decaprenol => 28 UDP + [beta-D-Galf-(1->5)-beta-D-Galf-(1->6)]14-beta-D-Galf-(1->5)-beta-D-Galf-(1->4)-Rha-GlcNAc-P-P-C50 + 28 H+
- ModelSEED rxn46297: 28 UDP-D-galacto-1,4-furanose + beta-D-Galf-(1->5)-beta-D-Galf-Rha-GlcNAc-P-P-C50 = 28 UDP + (Galf)30-Rha-GlcNAc-P-P-C50
